pre-bisucaberin (cpd23172) in ModelSEED biochemistry

formula C18H34N4O7, charge 0, mass 418.0; SMILES [NH3+]CCCCCN(O)C(=O)CCC(=O)NCCCCCN(O)C(=O)CCC(=O)[O-]; InChIKey BFOMYWUPLOKASM-UHFFFAOYSA-N

MetaCyc CPD-11974

Formed in:
- ATP + 2 3-[(5-aminopentyl)hydroxycarbamoyl] propanoate <=> PPi + AMP + H+ + pre-bisucaberin (rxn21314)
Consumed in:
- ATP + pre-bisucaberin => PPi + AMP + H+ + bisucaberin (rxn21313)